Pathway: polypeptide chain elongation
Organism: Salmonella paratyphi B (strain ATCC BAA-1250 / SPB7)

Class: Protein biosynthesis

Member: Elongation factor protein EfpL, gene efpL (SPAB_00793), UniProt A9N6H3
  Location: Cytoplasm
  Function: Involved in peptide bond synthesis. Alleviates ribosome stalling at di-proline-containing sequences; in rare cases stalled nascent peptides lacking di-Pro can also be rescued.
  Evidence for the pathway: by sequence model
